mlc1 (ZFIN:ZDB-GENE-050419-145)
GO-CAM causal activity model. Organism: Danio rerio.

Annotated activities:
- mlc1 acts causally upstream of or within protein localization to cell surface [mutant phenotype: PMID 24824219]
Other statements:
- mlc1 (located in cell-cell junction) [direct assay: PMID 24824219]